MNXR187944: reaction in the MetaNetX namespace

Reaction: H(+) (MNXM1) + NH4(+) (MNXM729302) + N(6)-(5-glutamyl)-lysine residues (MNXM742187) = Protein-L-lysine (MNXM680858) + L-glutamine residue (MNXM729170)
Mass and charge balanced.
Compounds:
- H(+) (MNXM1; mnx:PROTON), H, charge 1, SMILES [H+]
- NH4(+) (MNXM729302; chebi:28938), H4N, charge 1, SMILES [H][N+]([H])([H])[H]
- N(6)-(5-glutamyl)-lysine residues (MNXM742187; chebi:138370), C11H17N3O3*4, charge 0, SMILES [*]N[C@@H](CCCCNC(=O)CC[C@H](N[*])C([*])=O)C([*])=O
- Protein-L-lysine (MNXM680858; seedM:cpd27940), C6H14N2O*2, charge 2, SMILES [*][NH2+][C@@H](CCCC[NH3+])C([*])=O
- L-glutamine residue (MNXM729170; chebi:30011), C5H8N2O2*2, charge 0, SMILES [*]N[C@@H](CCC(N)=O)C([*])=O

The same reaction in each source database:
- ModelSEED rxn48345: Protein-L-glutamine + Protein-L-lysine = NH3 + Protein-N6-5-glutamyl-lysine-crosslinks
